# acetyl-CoA(4-)
Type: small molecule
Organism: Homo sapiens
Identifier: CHEBI:57288

Curated causal relations that act on it:
1. (3S)-3-hydroxy-3-methylglutaryl-CoA(5-) (small molecule) up-regulates the quantity of acetyl-CoA(4-) (small molecule) by chemical modification.
  Evidence (PMID 31817290; Homo sapiens): There are three human enzymes with HMG-CoA lyase activity that are able to synthesize ketone bodies in different subcellular compartments. The mitochondrial HMG-CoA lyase was the first to be described, and catalyzes the cleavage of 3-hydroxy-3-methylglutaryl CoA to acetoacetate and acetyl-CoA, the common final step in ketogenesis and leucine catabolism.
2. ACAT1 (Acetyl-CoA acetyltransferase, mitochondrial) up-regulates the quantity of acetyl-CoA(4-) (small molecule) by chemical modification.
  Evidence (PMID 31268215; Homo sapiens): The mitochondrial acetoacetyl‐CoA thiolase (commonly known as β‐ketothiolase [T2]; EC 2.3.1.9; encoded by the ACAT1 gene) is a ubiquitous and important enzyme for ketone body synthesis and degradation as well as in isoleucine catabolismIn the biosynthetic direction, thiolases catalyze the formation of a carbon‐carbon bond through a Claisen condensation mechanism (from two acetyl‐CoA molecules) and in the reverse, degradative direction a C‐C bond is broken through thiolysis (in the presence of CoA), resulting in chain shortening of the acyl chain by two carbon atoms (in case the substrate is an unbranched acyl chain) or by three atoms (in case the substrate is a 2‐methyl‐branched acyl chain), such as for example catalyzed by the T2
3. ACSS1 (Acetyl-coenzyme A synthetase 2-like, mitochondrial) up-regulates the quantity of acetyl-CoA(4-) (small molecule) by chemical modification.
  Evidence (PMID 10843999): The gene encodes acetyl-CoA synthetase (ACS), the cytosolic enzyme that activates acetate so that it can be used for lipid synthesis or for energy generation.  The recombinant enzyme produced acetyl-CoA from acetate in a reaction that required ATP.
4. ACSS2 (Acetyl-coenzyme A synthetase, cytoplasmic) up-regulates the quantity of acetyl-CoA(4-) (small molecule) by chemical modification.
  Evidence (PMID 10843999): The gene encodes acetyl-CoA synthetase (ACS), the cytosolic enzyme that activates acetate so that it can be used for lipid synthesis or for energy generation.  The recombinant enzyme produced acetyl-CoA from acetate in a reaction that required ATP.
5. ACSS3 (Acyl-CoA synthetase short-chain family member 3, mitochondrial) up-regulates the quantity of acetyl-CoA(4-) (small molecule) by chemical modification.
  Evidence (PMID 10843999): The gene encodes acetyl-CoA synthetase (ACS), the cytosolic enzyme that activates acetate so that it can be used for lipid synthesis or for energy generation.  The recombinant enzyme produced acetyl-CoA from acetate in a reaction that required ATP.
6. HMGCL (Hydroxymethylglutaryl-CoA lyase, mitochondrial) up-regulates the quantity of acetyl-CoA(4-) (small molecule) by chemical modification.
  Evidence (PMID 8617516; Homo sapiens): 3-hydroxy-3-methylglutaryl CoA lyase (HL, EC 4.1.3.4) catalyzes the cleavage of 3-hydroxy-3-methylglutaryl CoA to acetoacetic acid and acetyl CoA, the final reaction of both ketogenesis and leucine catabolism.
7. HMGCLL1 (3-hydroxy-3-methylglutaryl-CoA lyase, cytoplasmic) up-regulates the quantity of acetyl-CoA(4-) (small molecule) by chemical modification.
  Evidence (PMID 31817290; Homo sapiens): There are three human enzymes with HMG-CoA lyase activity that are able to synthesize ketone bodies in different subcellular compartments. The mitochondrial HMG-CoA lyase was the first to be described, and catalyzes the cleavage of 3-hydroxy-3-methylglutaryl CoA to acetoacetate and acetyl-CoA, the common final step in ketogenesis and leucine catabolism.
8. Trifunctional enzyme (complex: HADHA, HADHB) up-regulates the quantity of acetyl-CoA(4-) (small molecule) by chemical modification.
  Evidence (PMID 29551309; Homo sapiens): The second step in the β-oxidation of fatty acids is the hydration of the trans-double bond to generate a 3-l-hydroxyacyl-coA ester, catalyzed by enoyl-coA hydratase. In the third step, 3-l-hydroxyacyl-coA dehydrogenase catalyzes the oxidation of the 3-l-hydroxyacyl-coA ester to a 3-ketoacyl-coA intermediate while NADH is generated from NAD+. The fourth and final step is the thiolytic cleavage of the chain by a ketothiolase, generating acetyl-coA and a fatty-acyl-coA two carbon atoms shorter. This shortened acyl-coA ester may start again the oxidation cycle. (Fig. 3) In humans, a single enzyme catalyzes the three last steps in the β-oxidation of long-chain fatty acids, the mitochondrial trifunctional protein (MTP) complex
9. acetate (small molecule) up-regulates the quantity of acetyl-CoA(4-) (small molecule) as its precursor.
  Evidence (PMID 10843999): The gene encodes acetyl-CoA synthetase (ACS), the cytosolic enzyme that activates acetate so that it can be used for lipid synthesis or for energy generation.  The recombinant enzyme produced acetyl-CoA from acetate in a reaction that required ATP.
10. acetoacetyl-CoA(4-) (small molecule) up-regulates the quantity of acetyl-CoA(4-) (small molecule) as its precursor.
  Evidence (PMID 31268215; Homo sapiens): The mitochondrial acetoacetyl‐CoA thiolase (commonly known as β‐ketothiolase [T2]; EC 2.3.1.9; encoded by the ACAT1 gene) is a ubiquitous and important enzyme for ketone body synthesis and degradation as well as in isoleucine catabolismIn the biosynthetic direction, thiolases catalyze the formation of a carbon‐carbon bond through a Claisen condensation mechanism (from two acetyl‐CoA molecules) and in the reverse, degradative direction a C‐C bond is broken through thiolysis (in the presence of CoA), resulting in chain shortening of the acyl chain by two carbon atoms (in case the substrate is an unbranched acyl chain) or by three atoms (in case the substrate is a 2‐methyl‐branched acyl chain), such as for example catalyzed by the T2
11. coenzyme A(4-) (small molecule) up-regulates the quantity of acetyl-CoA(4-) (small molecule) as its precursor.
  Evidence (PMID 10843999): The gene encodes acetyl-CoA synthetase (ACS), the cytosolic enzyme that activates acetate so that it can be used for lipid synthesis or for energy generation.  The recombinant enzyme produced acetyl-CoA from acetate in a reaction that required ATP.
12. ACAA2 (3-ketoacyl-CoA thiolase, mitochondrial) down-regulates the quantity of acetyl-CoA(4-) (small molecule) by chemical modification.
  Evidence (PMID 38656551; Homo sapiens): Acetyl-CoAacyltransferase2 (ACAA2) is a key enzyme in the fatty acid oxidation pathway that catalyzes the final step of mitochondrial β oxidation, which plays an important role in fatty acid metabolism.
13. ACAT1 (Acetyl-CoA acetyltransferase, mitochondrial) down-regulates the quantity of acetyl-CoA(4-) (small molecule) by chemical modification.
  Evidence (PMID 31268215; Homo sapiens): The mitochondrial acetoacetyl‐CoA thiolase (commonly known as β‐ketothiolase [T2]; EC 2.3.1.9; encoded by the ACAT1 gene) is a ubiquitous and important enzyme for ketone body synthesis and degradation as well as in isoleucine catabolismIn the biosynthetic direction, thiolases catalyze the formation of a carbon‐carbon bond through a Claisen condensation mechanism (from two acetyl‐CoA molecules) and in the reverse, degradative direction a C‐C bond is broken through thiolysis (in the presence of CoA), resulting in chain shortening of the acyl chain by two carbon atoms (in case the substrate is an unbranched acyl chain) or by three atoms (in case the substrate is a 2‐methyl‐branched acyl chain), such as for example catalyzed by the T2
14. HMGCS2 (Hydroxymethylglutaryl-CoA synthase, mitochondrial) down-regulates the quantity of acetyl-CoA(4-) (small molecule) by chemical modification.
  Evidence (PMID 11479731; Homo sapiens): Mitochondrial 3-hydroxy-3-methylglutaryl-CoA synthase (mHMGS: EC 4.1.3.5) catalyses the first step of ketogenesis from acetyl-CoA and acetoacetyl-CoA and is considered to be the main control step in ketogenesis (Hegardt 1999).
15. NAT8L (N-acetylaspartate synthetase) down-regulates the quantity of acetyl-CoA(4-) (small molecule) by chemical modification.
  Evidence (PMID 19524112; Homo sapiens): The biosynthetic enzyme, aspartate-N-acetyltransferase (Asp-NAT; EC 2.3.1.17) is a CNS specific enzyme that catalyzes the transfer of acetate from acetyl-CoA to L-aspartate forming NAA.